Tezepelumab (USAN/INN)
KEGG drug D11771
Also called: Tezepelumab (genetical recombination) (JAN); Tezepelumab-ekko; Tezspire (TN)

## Properties
Formula: C6400H9844N1732O1992S52
Exact mass: 144498.7714
Mol weight: 144588.53
Type: Peptide Monoclonal antibody
Sequence: (Heavy chain) QMQLVESGGG VVQPGRSLRL SCAASGFTFR TYGMHWVRQA PGKGLEWVAV IWYDGSNKHY ADSVKGRFTI TRDNSKNTLN LQMNSLRAED TAVYYCARAP QWELVHEAFD IWGQGTMVTV SSASTKGPSV FPLAPCSRST SESTAALGCL VKDYFPEPVT VSWNSGALTS GVHTFPAVLQ SSGLYSLSSV VTVPSSNFGT QTYTCNVDHK PSNTKVDKTV ERKCCVECPP CPAPPVAGPS VFLFPPKPKD TLMISRTPEV TCVVVDVSHE DPEVQFNWYV DGVEVHNAKT KPREEQFNST FRVVSVLTVV HQDWLNGKEY KCKVSNKGLP APIEKTISKT KGQPREPQVY TLPPSREEMT KNQVSLTCLV KGFYPSDIAV EWESNGQPEN NYKTTPPMLD SDGSFFLYSK LTVDKSRWQQ GNVFSCSVMH EALHNHYTQK SLSLSPGK (Light chain) SYVLTQPPSV SVAPGQTARI TCGGNNLGSK SVHWYQQKPG QAPVLVVYDD SDRPSWIPER FSGSNSGNTA TLTISRGEAG DEADYYCQVW DSSSDHVVFG GGTKLTVLGQ PKAAPSVTLF PPSSEELQAN KATLVCLISD FYPGAVTVAW KADSSPVKAG VETTTPSKQS NNKYAASSYL SLTPEQWKSH RSYSCQVTHE GSTVEKTVAP TECS (Disulfide bridge: H22-H96, H136-L213, H149-H205, H224-H'224, H225-H'225, H228-H'228, H231-H'231, H262-H322, H368-H426, H'22-H'96, H'136-L'213, H'149-H'205, H'262-H'322, H'368-H'426, L22-L87, L136-L195, L'22-L'87, L'136-L'195)

## Efficacy
Anti-inflammatory, Anti thymic stromal lymphopoietin antibody

## Diseases
Asthma

## Targets
TSLP

## Pathways of the targets
Cytokine-cytokine receptor interaction (hsa04060)
JAK-STAT signaling pathway (hsa04630)

## Classification
Anatomical Therapeutic Chemical (ATC) classification > R RESPIRATORY SYSTEM > R03 DRUGS FOR OBSTRUCTIVE AIRWAY DISEASES > R03D OTHER SYSTEMIC DRUGS FOR OBSTRUCTIVE AIRWAY DISEASES > R03DX Other systemic drugs for obstructive airway diseases > R03DX11 Tezepelumab
USP drug classification > Respiratory Tract/Pulmonary Agents > Respiratory Tract Agents, Other > Immunomodulators > Tezepelumab
Therapeutic category of drugs in Japan > 2  Agents affecting individual organs > 22  Respiratory organ agents > 229  Miscellaneous > 2290  Miscellaneous
Target-based classification of drugs > Signaling molecules and receptors > Cytokines > CSF and other factors > TSLP
New drug approvals in the USA [br08319.html] > New molecular entities and new therapeutic biological products
New drug approvals in Europe [br08329.html] > European public assessment reports (EPAR) authorised medicine
New drug approvals in Japan [br08318.html] > Drugs with new active ingredients
New drug approvals in the USA, Europe and Japan [br08328.html] > Approval dates by FDA, EMA and PMDA

## Comment
Treatment of asthma and atopic dermatitis
Therapeutic category: 2290
ATC code: R03DX11
Product: D11771<JP/US>

## Cross-references
CAS: 1572943-04-4
PubChem: 405226637
